The (Enterobacterial phage T4) Portal Protein 8 (PPP8) Family (TC 1.W.8)
============================================================

Transporter Classification Database family. Class 1: Channels/Pores; subclass 1.W: . Superfamily: Phage Portal Protein (PPP) Superfamily. 9 transport systems.

1.W.8.1.1  The (Enterobacterial phage T4) Portal Protein, gp20, of 524 aa
  Example: gp20 of Enterobacterial phage T4
  Substrates: deoxyribonucleic acid
  Protein: 20 (P13334) - Portal protein - Enterobacteria phage T4 (Bacteriophage T4) - Virion
  Structures: 3JA7, 6UZC

1.W.8.1.2  Phage portal vertex protein of 731 aa
  Example: PPP of Bacillus phage AR9
  Substrates: deoxyribonucleic acid
  Protein: YP_009283032.1 - portal vertex protein - Bacillus phage AR9

1.W.8.1.3  Vertex protein of head of 534 aa
  Example: Vertex protein of Bacillus phage vB_BceM-HSE3
  Protein: AWD93009.1 - vertex protein of head - Bacillus phage vB_BceM-HSE3

1.W.8.1.4  Uncharacterized protein of 582 aas
  Example: UP of Bacteroidetes bacterium HGW-Bacteroidetes-1 (groundwater metagenome)
  Protein: PKP53831.1 - hypothetical protein CVT92_02545 - Bacteroidetes bacterium HGW-Bacteroidetes-1

1.W.8.1.5  Similar to portal vertex protein of head of 533 aa
  Example: UP of Rhodothermus phage RM378
  Protein: NP_835625.1 - similar to portal vertex protein of head - Rhodothermus phage RM378 - 1 TMS

1.W.8.1.7  Uncharacterized bacteriophage T4-like capsid assembly protein (Gp20 of 1011 aas
  Example: UP of uncultured archaeon
  Protein: VVC06379.1 - Bacteriophage T4-like capsid assembly protein (Gp20) - uncultured archaeon

1.W.8.1.8  Portal vertex protein of 577 aa
  Example: PPP of Tenacibaculum phage PTm1
  Protein: BBI90690.1 - portal vertex protein - Tenacibaculum phage PTm1

1.W.8.1.9  Uncharacterized protein of 471 aas
  Example: UP of Thermococci archaeon
  Protein: RLG01344.1 - hypothetical protein DRN58_01940 - Thermococci archaeon

1.W.8.1.10  Uncharacterized protein of 647 aas
  Example: UP of Hyphomicrobiaceae bacterium
  Protein: TXH14527.1 - hypothetical protein E6R03_09060 - Hyphomicrobiaceae bacterium